MNXR123469: cis,cis-delta15,33-3-oxo-C52:2-[acyl-carrier protein] reductase

Reaction: a cis,cis-delta15,33-3-hydroxy C52:2-[acp] (MNXM11027) + NADP(+) (MNXM5) = a cis,cis-delta15,33-3-oxo-C52:2-[acp] (MNXM11028) + H(+) (MNXM1) + NADPH (MNXM738702)
Mass and charge balanced.
EC numbers: 1.1.1.100 (3-oxoacyl-[acyl-carrier-protein] reductase); 1.1.1.M9

The same reaction in each source database:
- MetaCyc RXN1G-1247 (cis,cis-delta15,33-3-oxo-C52:2-[acyl-carrier protein] reductase): a cis,cis-delta15,33-3-hydroxy C52:2-[acp] + NADP+ <= a cis,cis-delta15,33-3-oxo-C52:2-[acp] + NADPH + H+
- ModelSEED rxn26552 (cis,cis-delta15,33-3-oxo-C52:2-[acyl-carrier protein] reductase; RXN1G-1247.c): NADPH + H+ + a cis,cis-delta15,33-3-oxo-C52:2-[acp] = NADP + a cis,cis-delta15,33-3-hydroxyC52:2-[acp]
- ModelSEED rxn38554 (cis,cis-delta15,33-3-oxo-C52:2-[acyl-carrier protein] reductase; RXN1G-1247.d): NADPH + H+ + a cis,cis-delta15,33-3-oxo-C52:2-[acp] = NADP + a cis,cis-delta15,33-3-hydroxyC52:2-[acp]
- ModelSEED rxn38555 (cis,cis-delta15,33-3-oxo-C52:2-[acyl-carrier protein] reductase; RXN1G-1247.m): NADPH + H+ + a cis,cis-delta15,33-3-oxo-C52:2-[acp] = NADP + a cis,cis-delta15,33-3-hydroxyC52:2-[acp]
- ModelSEED rxn38556 (cis,cis-delta15,33-3-oxo-C52:2-[acyl-carrier protein] reductase; RXN1G-1247.n): NADPH + H+ + a cis,cis-delta15,33-3-oxo-C52:2-[acp] = NADP + a cis,cis-delta15,33-3-hydroxyC52:2-[acp]
